MNXR183096: reaction in the MetaNetX namespace

Reaction: UDP + (Gal)3(Glc)1(GlcNAc)1(Cer)1 = a beta-D-Gal-(1->3)-beta-D-GlcNAc-(1->3)-beta-D-Gal-(1->4)-beta-D-Glc-(1<->1')-Cer(d18:1(4E)) + UDP-alpha-D-galactose
Not balanced or not checked.
Compounds:
- UDP (MNXM1102128; chebi:58223), C9H11N2O12P2, charge -3, SMILES O=C1C=CN([C@@H]2O[C@H](COP(=O)([O-])OP(=O)([O-])[O-])[C@@H](O)[C@H]2O)C(=O)N1
- (Gal)3(Glc)1(GlcNAc)1(Cer)1 (MNXM727518; seedM:cpd21530)
- a beta-D-Gal-(1->3)-beta-D-GlcNAc-(1->3)-beta-D-Gal-(1->4)-beta-D-Glc-(1<->1')-Cer(d18:1(4E)) (MNXM1103929; chebi:17292), C45H79N2O23*, charge 0, SMILES [*]C(=O)N[C@@H](CO[C@@H]1O[C@H](CO)[C@@H](O[C@@H]2O[C@H](CO)[C@H](O)[C@H](O[C@@H]3O[C@H](CO)[C@@H](O)[C@H](O[C@@H]4O[C@H](CO)[C@H](O)[C@H](O)[C@H]4O)[C@H]3NC(C)=O)[C@H]2O)[C@H](O)[C@H]1O)[C@H](O)/C=C/CCCCCCCCCCCCC
- UDP-alpha-D-galactose (MNXM1104754; chebi:66914), C15H22N2O17P2, charge -2, SMILES O=C1C=CN([C@@H]2O[C@H](COP(=O)([O-])OP(=O)([O-])O[C@H]3O[C@H](CO)[C@H](O)[C@H](O)[C@H]3O)[C@@H](O)[C@H]2O)C(=O)N1

The same reaction in each source database:
- ModelSEED rxn39632: UDP-galactose + Lc4Cer = UDP + (Gal)3(Glc)1(GlcNAc)1(Cer)1
